MNXR158905: 3R 3 Hydroxybutanoyl acyl carrier protein hydro lyase

Reaction: Trans Oct 2 enoyl acp + H2O = 3 Hydroxyoctanoyl acyl carrier protein
Not balanced or not checked.
Compounds:
- Trans Oct 2 enoyl acp (MNXM1091739; biggM:2toceacp)
- H2O (WATER; mnx:WATER), H2O, charge 0, SMILES [H]O[H]
- 3 Hydroxyoctanoyl acyl carrier protein (MNXM1091813; biggM:3hocacp)

The same reaction in each source database:
- BiGG HOCHL3 (3R 3 Hydroxybutanoyl acyl carrier protein hydro lyase): H2O H2O + Trans Oct 2 enoyl acp = 3 Hydroxyoctanoyl acyl carrier protein
